ASK1 signaling pathway
Cell Type-Specific Mechanisms in the Pathogenesis of Ischemic Stroke: The Role of Apoptosis Signal-Regulating Kinase 1. So Yeong Cheon, et al. Oxid Med Cell Longev. 2018;2018:2596043. PMC5883936, F1

Involvement of ASK1 in the cellular mechanism. After various stresses, the activated form of ASK1 activates MAPKK (MKK3/6 and MKK4/7), thereby activating MAPK including JNK and p38. The ASK1 signaling pathway governs cellular fate such as apoptosis, growth, and differentiation.

Text mining of the figure suggests these Homo sapiens genes: MAPK9, MAPK8, MAPK3, MAPK14, MAPK1, MAP2K6, MAP2K7, MAPK10, MAP2K4, MAP2K3, MAPK13, MAPK12, MAP3K5, MAPK11, MAP2K5
